Organism: Homo sapiens
Source: CollecTRI2
Regulator class: DNA-binding transcription factor
Content: signed links from curated resources and from text mining of abstracts (ExTRI2); counts in brackets are statements of an increase or a decrease

Activated targets (1):
- LAIR1 (leukocyte associated immunoglobulin like receptor 1): ExTRI2 (2 up, 0 down); PMID 29915163

Regulator: ETV3L (ETS variant transcription factor 3 like)
